CTP biosynthesis via de novo pathway in Christiangramia forsetii (strain DSM 17595 / CGMCC 1.15422 / KT0803) (Gramella forsetii)

Class: Pyrimidine metabolism

Sub-pathway: UDP from UMP (UMPK route)
Step 1 of 1: Uridylate kinase, gene pyrH (GFO_0100), UniProt A0LXJ4, EC 2.7.4.22
  UMP + ATP = UDP + ADP [RHEA:24400]
  Regulation: Inhibited by UTP.
  Location: Cytoplasm
  Function: Catalyzes the reversible phosphorylation of UMP to UDP.
  Evidence for the pathway: by sequence model

Sub-pathway: CTP from UDP
Step 2 of 2: CTP synthase, gene pyrG (GFO_2218), UniProt A0M3I8, EC 6.3.4.2
  UTP + L-glutamine + ATP + H2O = CTP + L-glutamate + ADP + phosphate + 2 H(+) [RHEA:26426]
  L-glutamine + H2O = L-glutamate + NH4(+) [RHEA:15889]
  UTP + NH4(+) + ATP = CTP + ADP + phosphate + 2 H(+) [RHEA:16597]
  Regulation: Allosterically activated by GTP, when glutamine is the substrate; GTP has no effect on the reaction when ammonia is the substrate. The allosteric effector GTP functions by stabilizing the protein conformation that binds the tetrahedral intermediate(s) formed during glutamine hydrolysis. Inhibited by the product CTP, via allosteric rather than competitive inhibition.
  Function: Catalyzes the ATP-dependent amination of UTP to CTP with either L-glutamine or ammonia as the source of nitrogen. Regulates intracellular CTP levels through interactions with the four ribonucleotide triphosphates.
  Evidence for the pathway: by sequence model
